MNXR166507: diacylglycerol diphosphate phosphatase

Reaction: a 1,2-diacyl-sn-glycero-3-phosphate (MNXM1364417) + H(+) (MNXM1) + phosphate (MNXM9) = a 1,2-diacyl-sn-glycerol 3-diphosphate (MNXM733512) + H2O (WATER)
Mass and charge balanced.
Compounds:
- a 1,2-diacyl-sn-glycero-3-phosphate (MNXM1364417; chebi:58608), C5H5O8P*2, charge -2, SMILES [*]C(=O)OC[C@H](COP(=O)([O-])[O-])OC([*])=O
- H(+) (MNXM1; mnx:PROTON), H, charge 1, SMILES [H+]
- phosphate (MNXM9; chebi:43474), HO4P, charge -2, SMILES [H]OP(=O)([O-])[O-]
- a 1,2-diacyl-sn-glycerol 3-diphosphate (MNXM733512; chebi:59996), C5H5O11P2*2, charge -3, SMILES [*]C(=O)OC[C@H](COP(=O)([O-])OP(=O)([O-])[O-])OC([*])=O
- H2O (WATER; mnx:WATER), H2O, charge 0, SMILES [H]O[H]
EC numbers: 3.6.1.75 (diacylglycerol diphosphate phosphatase)

The same reaction in each source database:
- Rhea 27449: a 1,2-diacyl-sn-glycerol 3-diphosphate + H2O = a 1,2-diacyl-sn-glycero-3-phosphate + phosphate + H(+)
